Reaction: alpha-Kdo-(2->4)-alpha-Kdo-(2->6)-lipid IVA (E. coli) (MNXM1104740) + Dodecanoyl-[acyl-carrier protein] (MNXM726234) = alpha-Kdo-(2->4)-alpha-Kdo-(2->6)-(dodecanoyl)-lipid IVA (E. coli) (MNXM731017) + Acyl-carrier protein (MNXM740694)
Not balanced or not checked.

The same reaction in each source database:
- KEGG: Dodecanoyl-[acyl-carrier protein] + KDO2-lipid IVA <=> Lauroyl-KDO2-lipid IV(A) + Acyl-carrier protein

Names: dodecanoyl-[acyl-carrier protein]:KDO2-lipid-IVA O-dodecanoyltransferase; Kdo2-lipid IVA acyltransferase
EC numbers: 2.3.1.241 (Kdo2-lipid IVA acyltransferase)
Source identifiers: KEGG R05146
MetaNetX MNXR149151
